RRG8 (SGD:S000006320)
GO-CAM causal activity model. Organism: Saccharomyces cerevisiae S288C.

Annotated activities:
- RRG8 has no recorded molecular function [no data found: GO_REF:0000015]
- RRG8 acts in mitochondrial tRNA 5'-end processing [mutant phenotype: PMID 30759361]
Other statements:
- RRG8 (located in matrix side of mitochondrial inner membrane) [direct assay: PMID 30759361]
- RRG8 (located in mitochondrion) [high throughput direct assay: PMID 14562095]